Compound: S-Inosyl-L-homocysteine
KEGG compound C03431

## Properties
Formula: C14H19N5O6S
Exact mass: 385.1056
Mol weight: 385.40

## Reactions
S-Adenosyl-L-homocysteine + H2O <=> S-Inosyl-L-homocysteine + Ammonia (R00193, EC 3.5.4.28)
S-Inosyl-L-homocysteine + H2O <=> Inosine + L-Homocysteine (R12588, EC 3.13.1.9)

## Pathways
Cysteine and methionine metabolism (map00270)
Metabolic pathways (map01100)

## Cross-references
PubChem: 6258
ChEBI: 17010
PDB-CCD: SIB[PDBj]
J-GLOBAL: J2.147.003A
